A mathematical model

Component membrane
  values: V = -92.8915 millivolt, R = 8314.47 joule per kilomole kelvin, T = 310 kelvin, F = 96485.3 coulomb per mole, Cm = 9.5e-05 microF, stim_start = 200 second, stim_end = 600 second, stim_period = 1 second, stim_duration = 0.002 second, stim_amplitude = -6 nanoA
  i_Stim = {stim_amplitude if time >= stim_start and time <= stim_end and time - stim_start - floor((time - stim_start) / stim_period) * stim_period <= stim_duration; otherwise 0}
  d(V)/dtime = (-1) / Cm * (i_Stim + i_K1 + i_to + i_Kr + i_Ks + i_NaK + i_Na + i_b_Na + i_p_Na + i_Ca_L_Na_cyt + i_Ca_L_Na_ds + i_NaCa_cyt + i_NaCa_ds + i_Ca_L_Ca_cyt + i_Ca_L_Ca_ds + i_Ca_L_K_cyt + i_Ca_L_K_ds + i_b_Ca)
Component reversal_potentials
  values: P_kna = 0.03
  E_Na = R * T / F * ln(Na_o / Na_i)
  E_K = R * T / F * ln(K_o / K_i)
  E_Ks = R * T / F * ln((K_o + P_kna * Na_o) / (K_i + P_kna * Na_i))
  E_Ca = 0.5 * R * T / F * ln(Ca_o / Ca_i)
  E_mh = R * T / F * ln((Na_o + 0.12 * K_o) / (Na_i + 0.12 * K_i))
Component time_independent_potassium_current
  values: K_mk1 = 10 millimolar, g_K1 = 0.5 microS
  i_K1 = g_K1 * K_o / (K_o + K_mk1) * (V - E_K) / (1 + exp((V - E_K - 10) * F * 1.25 / (R * T)))
Component rapid_delayed_rectifier_potassium_current
  values: g_Kr1 = 0.0028 microS, g_Kr2 = 0.0017 microS
  i_Kr = (g_Kr1 * xr1 + g_Kr2 * xr2) * 1 / (1 + exp((V + 9) / 22.4)) * (V - E_K)
Component rapid_delayed_rectifier_potassium_current_xr1_gate
  values: xr1 = 1.02e-05
  alpha_xr1 = 50 / (1 + exp((-(V - 5)) / 9))
  beta_xr1 = 0.05 * exp((-(V - 20)) / 15)
  d(xr1)/dtime = alpha_xr1 * (1 - xr1) - beta_xr1 * xr1
Component rapid_delayed_rectifier_potassium_current_xr2_gate
  values: xr2 = 2e-07
  alpha_xr2 = 50 / (1 + exp((-(V - 5)) / 9))
  beta_xr2 = 0.4 * exp(-((V + 30) / 30)^3)
  d(xr2)/dtime = alpha_xr2 * (1 - xr2) - beta_xr2 * xr2
Component slow_delayed_rectifier_potassium_current
  values: g_Ks = 0.0016 microS
  i_Ks = g_Ks * xs^2 * (V - E_Ks)
Component slow_delayed_rectifier_potassium_current_xs_gate
  values: xs = 0.0006469
  alpha_xs = 14 / (1 + exp((-(V - 40)) / 9))
  beta_xs = 1 * exp((-V) / 45)
  d(xs)/dtime = alpha_xs * (1 - xs) - beta_xs * xs
Component fast_sodium_current
  values: g_Na = 0.5 microS
  i_Na = g_Na * m^3 * h * (V - E_mh)
Component fast_sodium_current_m_gate
  values: m = 0.0016111, delta_m = 1e-05 millivolt
  E0_m = V + 41
  alpha_m = {2000 if abs(E0_m) < delta_m; otherwise 200 * E0_m / (1 - exp((-0.1) * E0_m))}
  beta_m = 8000 * exp((-0.056) * (V + 66))
  d(m)/dtime = alpha_m * (1 - m) - beta_m * m
Component fast_sodium_current_h_gate
  values: h = 0.994456, shift_h = 0 millivolt
  alpha_h = 20 * exp((-0.125) * (V + 75 - shift_h))
  beta_h = 2000 / (1 + 320 * exp((-0.1) * (V + 75 - shift_h)))
  d(h)/dtime = alpha_h * (1 - h) - beta_h * h
Component persistent_sodium_current
  values: g_pna = 0.0027 microS
  i_p_Na = g_pna * 1 / (1 + exp((-(V + 52)) / 8)) * (V - E_Na)
Component sodium_background_current
  values: g_bna = 0.0006 microS
  i_b_Na = g_bna * (V - E_Na)
Component L_type_Ca_channel
  values: P_Ca_L = 1 nanoA per millimolar, P_CaK = 0.002, P_CaNa = 0.01, KCaChoff = 0.01 millimolar, Kmdsinact = 0.001 millimolar, FrICa = 0.7
  i_Ca_L_Ca_cyt = (1 - FrICa) * 4 * P_Ca_L * d * CaChoncyt * (V - 50) * F / (R * T) / (1 - exp((-(V - 50)) * F * 2 / (R * T))) * (Ca_i * exp(100 * F / (R * T)) - Ca_o * exp((-(V - 50)) * F * 2 / (R * T)))
  i_Ca_L_K_cyt = (1 - FrICa) * P_CaK * P_Ca_L * d * CaChoncyt * (V - 50) * F / (R * T) / (1 - exp((-(V - 50)) * F / (R * T))) * (K_i * exp(50 * F / (R * T)) - K_o * exp((-(V - 50)) * F / (R * T)))
  i_Ca_L_Na_cyt = (1 - FrICa) * P_CaNa * P_Ca_L * d * CaChoncyt * (V - 50) * F / (R * T) / (1 - exp((-(V - 50)) * F / (R * T))) * (Na_i * exp(50 * F / (R * T)) - Na_o * exp((-(V - 50)) * F / (R * T)))
  i_Ca_L_Ca_ds = FrICa * 4 * P_Ca_L * d * CaChonds * (V - 50) * F / (R * T) / (1 - exp((-(V - 50)) * F * 2 / (R * T))) * (Ca_i * exp(100 * F / (R * T)) - Ca_o * exp((-(V - 50)) * F * 2 / (R * T)))
  i_Ca_L_K_ds = FrICa * P_CaK * P_Ca_L * d * CaChonds * (V - 50) * F / (R * T) / (1 - exp((-(V - 50)) * F / (R * T))) * (K_i * exp(50 * F / (R * T)) - K_o * exp((-(V - 50)) * F / (R * T)))
  i_Ca_L_Na_ds = FrICa * P_CaNa * P_Ca_L * d * CaChonds * (V - 50) * F / (R * T) / (1 - exp((-(V - 50)) * F / (R * T))) * (Na_i * exp(50 * F / (R * T)) - Na_o * exp((-(V - 50)) * F / (R * T)))
  i_Ca_L = i_Ca_L_Ca_cyt + i_Ca_L_K_cyt + i_Ca_L_Na_cyt + i_Ca_L_Ca_ds + i_Ca_L_K_ds + i_Ca_L_Na_ds
Component L_type_Ca_channel_d_gate
  values: d = 0, speed_d = 3
  E0_d = V + 24 - 5
  alpha_d = {120 if abs(E0_d) < 0.0001; otherwise 30 * E0_d / (1 - exp((-E0_d) / 4))}
  beta_d = {120 if abs(E0_d) < 0.0001; otherwise 12 * E0_d / (exp(E0_d / 10) - 1)}
  d(d)/dtime = speed_d * (alpha_d * (1 - d) - beta_d * d)
Component L_type_Ca_channel_f_gate
  values: f = 0, speed_f = 0.3, delta_f = 0.0001 millivolt
  E0_f = V + 34
  alpha_f = {25 if abs(E0_f) < delta_f; otherwise 6.25 * E0_f / (exp(E0_f / 4) - 1)}
  beta_f = 12 / (1 + exp((-1) * (V + 34) / 4))
  CaChoffcyt = Ca_i / (KCaChoff + Ca_i)
  d(f)/dtime = (120 * (1 - f) * CaChoffcyt + (1 - f) * (1 - CaChoffcyt)) * speed_f * beta_f - alpha_f * f
  CaChoncyt = (1 - f) * (1 - CaChoffcyt)
  CaChoffds = Ca_ds / (Kmdsinact + Ca_ds)
  CaChonds = (1 - f) * (1 - CaChoffds)
Component calcium_background_current
  values: g_bca = 0.00025 microS
  i_b_Ca = g_bca * (V - E_Ca)
Component transient_outward_current
  values: g_to = 0.005 microS, g_tos = 0
  i_to = g_to * (g_tos + s * (1 - g_tos)) * r * (V - E_K)
Component transient_outward_current_s_gate
  values: s = 0.994865
  alpha_s = 0.033 * exp((-V) / 17)
  beta_s = 33 / (1 + exp((-0.125) * (V + 10)))
  d(s)/dtime = alpha_s * (1 - s) - beta_s * s
Component transient_outward_current_r_gate
  values: r = 0
  d(r)/dtime = 333 * (1 / (1 + exp((-(V + 4)) / 5)) - r)
Component sodium_potassium_pump
  values: i_NaK_max = 0.7 nanoA, K_mK = 1 millimolar, K_mNa = 40 millimolar
  i_NaK = i_NaK_max * K_o / (K_mK + K_o) * Na_i / (K_mNa + Na_i)
Component sodium_calcium_exchanger
  values: k_NaCa = 0.0005 nanoA, n_NaCa = 3, d_NaCa = 0, gamma = 0.2, FRiNaCa = 0.001
  i_NaCa_cyt = (1 - FRiNaCa) * k_NaCa * (exp(gamma * (n_NaCa - 2) * V * F / (R * T)) * Na_i^n_NaCa * Ca_o - exp((gamma - 1) * (n_NaCa - 2) * V * F / (R * T)) * Na_o^n_NaCa * Ca_i) / ((1 + d_NaCa * (Ca_i * Na_o^n_NaCa + Ca_o * Na_i^n_NaCa)) * (1 + Ca_i / 0.0069))
  i_NaCa_ds = FRiNaCa * k_NaCa * (exp(gamma * (n_NaCa - 2) * V * F / (R * T)) * Na_i^n_NaCa * Ca_o - exp((gamma - 1) * (n_NaCa - 2) * V * F / (R * T)) * Na_o^n_NaCa * Ca_ds) / ((1 + d_NaCa * (Ca_ds * Na_o^n_NaCa + Ca_o * Na_i^n_NaCa)) * (1 + Ca_ds / 0.0069))
  i_NaCa = i_NaCa_cyt + i_NaCa_ds
Component sarcoplasmic_reticulum_calcium_pump
  values: K_cyca = 0.0003 millimolar, K_xcs = 0.4, K_srca = 0.5 millimolar, alpha_up = 0.4 millimolar per second, beta_up = 0.03 millimolar per second
  K_1 = K_cyca * K_xcs / K_srca
  K_2 = Ca_i + Ca_up * K_1 + K_cyca * K_xcs + K_cyca
  i_up = Ca_i / K_2 * alpha_up - Ca_up * K_1 / K_2 * beta_up
Component calcium_translocation
  i_trans = 50 * (Ca_up - Ca_rel)
Component calcium_release
  values: K_leak_rate = 0.05 per second, K_m_rel = 250 per second, K_m_Ca_cyt = 0.0005 millimolar, K_m_Ca_ds = 0.01 millimolar, ActFrac = 0.0049039, ProdFrac = 0.695065
  VoltDep = exp(0.08 * (V - 40))
  CaiReg = Ca_i / (Ca_i + K_m_Ca_cyt)
  CadsReg = Ca_ds / (Ca_ds + K_m_Ca_ds)
  RegBindSite = CaiReg + (1 - CaiReg) * CadsReg
  ActRate = 0 * VoltDep + 90 * RegBindSite^2
  InactRate = 60 + 500 * RegBindSite^2
  SpeedRel = {5 if V < -50; otherwise 1}
  PrecFrac = 1 - ActFrac - ProdFrac
  d(ActFrac)/dtime = PrecFrac * SpeedRel * ActRate - ActFrac * SpeedRel * InactRate
  d(ProdFrac)/dtime = ActFrac * SpeedRel * InactRate - SpeedRel * 1 * ProdFrac
  i_rel = ((ActFrac / (ActFrac + 0.25))^2 * K_m_rel + K_leak_rate) * Ca_rel
Component extracellular_sodium_concentration
  values: Na_o = 140 millimolar
Component intracellular_sodium_concentration
  values: Na_i = 7.67135 millimolar
  d(Na_i)/dtime = (-1) / (1 * V_i * F) * (i_Na + i_p_Na + i_b_Na + 3 * i_NaK + 3 * i_NaCa_cyt + i_Ca_L_Na_cyt + i_Ca_L_Na_ds)
Component extracellular_calcium_concentration
  values: Ca_o = 2 millimolar
Component extracellular_potassium_concentration
  values: K_o = 4 millimolar
Component intracellular_potassium_concentration
  values: K_i = 136.175 millimolar
  d(K_i)/dtime = (-1) / (1 * V_i * F) * (i_K1 + i_Kr + i_Ks + i_Ca_L_K_cyt + i_Ca_L_K_ds + i_to - 2 * i_NaK)
Component intracellular_calcium_concentration
  values: Ca_i = 1.49e-05 millimolar, Ca_ds = 2.7e-06 millimolar, Ca_up = 0.36963 millimolar, Ca_rel = 0.646049 millimolar, Ca_Calmod = 0.0005841 millimolar, Ca_Trop = 0.0003732 millimolar, Calmod = 0.02 millimolar, Trop = 0.05 millimolar, alpha_Calmod = 100000 per millimolar second, beta_Calmod = 50 per second, alpha_Trop = 100000 per millimolar second, beta_Trop = 200 per second, radius = 12 micrometre, length = 74 micrometre, V_ds_ratio = 0.1, V_rel_ratio = 0.1, V_e_ratio = 0.4, V_up_ratio = 0.01, Kdecay = 10 per second
  V_Cell = 3.14159 * (radius / 1000)^2 * length / 1000
  V_i_ratio = 1 - V_e_ratio - V_up_ratio - V_rel_ratio
  V_i = V_Cell * V_i_ratio
  d(Ca_i)/dtime = (-1) / (2 * 1 * V_i * F) * (i_Ca_L_Ca_cyt + i_b_Ca - 2 * i_NaCa_cyt - 2 * i_NaCa_ds) + Ca_ds * V_ds_ratio * Kdecay + i_rel * V_rel_ratio / V_i_ratio - d(Ca_Calmod)/dtime - d(Ca_Trop)/dtime - i_up
  d(Ca_ds)/dtime = (-1) * i_Ca_L_Ca_ds / (2 * 1 * V_ds_ratio * V_i * F) - Ca_ds * Kdecay
  d(Ca_up)/dtime = V_i_ratio / V_up_ratio * i_up - i_trans
  d(Ca_rel)/dtime = V_up_ratio / V_rel_ratio * i_trans - i_rel
  d(Ca_Calmod)/dtime = alpha_Calmod * Ca_i * (Calmod - Ca_Calmod) - beta_Calmod * Ca_Calmod
  d(Ca_Trop)/dtime = alpha_Trop * Ca_i * (Trop - Ca_Trop) - beta_Trop * Ca_Trop

This is A model of the guinea-pig ventricular cardiac myocyte incorporating a transverse-axial tubular system (CellML model, repository biosimulations/biosimulations-physiome).

Publication: PMID 9487284

This CellML model is known to run in both COR and PCEnv to recreate the original results. The units have been checked and they are consistent. This particular version of the model has multiple stimuli between 200s and 600s.
This CellML model is a description of the Noble 2000 (N2K) guinea pig ventricular cell model. N2K is an updated version of the model published by Noble et al. in 1998, in which the voltage-sensitive L-type Ca2+ current (ICaL) and the Ca2+ dynamics have been refined.
Noble, Carghese, Kohl and Noble's 1998 guinea pig ventricular cell model incorporates a diadic space, IKr and IKs currents, and length and tension dependent processes. To simulate multiple action potentials with this model the following integrator parameters must be used: max step size must be 0.001 or less, max point density must be 10,000 or more.
The original 1998 paper reference is cited below:
Improved guinea-pig ventricular cell model incorporating a diadic space, IKr and IKs, and length- and tension-dependent processes, Denis Noble, Anthony Varghese, Peter Kohl and Penelope Noble, 1998, Can J Cardiol , 14, 123-134. PubMed ID: 9487284
Paper reference is in which the current model is described:
Cellular Open Resource (COR): current status and future directions. Alan Garny, Denis Noble, Peter J. Hunter and Peter Kohl, 2009, Philisophical Transactions of the Royal Society (accepted)